A compound

Properties
  Formula: C12H22O5S
  Exact mass: 278.1188
  Mol weight: 278.37

Reactions
  2-(7'-Methylthio)heptylmalic acid <=> this compound (R08645, EC 4.2.1.170)
  this compound + NAD+ <=> 2-Oxo-10-methylthiodecanoic acid + CO2 + NADH + H+ (R08646, EC 1.1.1.-)

Pathways
  2-Oxocarboxylic acid metabolism (map01210)

This compound is 3-(7'-Methylthio)heptylmalic acid.
KEGG compound C17231
Also called: 3-(7'-Methylthio)heptylmalate

Cross-references
  PubChem: 96023639
  ChEBI: 80976
  J-GLOBAL: J2.806.164A
